Organism: Homo sapiens
Source: CellPhoneDB v5

Ligand -> receptor pairs (+ joins subunits):
1. THBS1 -> ITGA2B+ITGB3 (ligand-receptor)
2. THBS1 -> ITGB1+ITGA3 (ligand-receptor)
3. THBS1 -> ITGAV+ITGB3 (ligand-receptor)

Ligand-side genes: THBS1 (Thrombospondin-1)
Receptor genes: ITGA2B (Integrin alpha-IIb); ITGA3 (Integrin alpha-3); ITGAV (Integrin alpha-V); ITGB1 (Integrin beta-1); ITGB3 (Integrin beta-3)

Signalling family: Adhesion by Thrombospondin